MNXR180585: JM_Cre_657

Reaction: ATP (MNXM3) [side 1] + arginine (MNXM739526) [side 1] = ADP (MNXM40333) [side 1] + arginine (MNXM739526) [side 2]
Not balanced or not checked. Transport between compartments.
Compounds:
- ATP (MNXM3; chebi:30616), C10H12N5O13P3, charge -4, SMILES NC1=NC=NC2=C1N=CN2[C@@H]1O[C@H](COP(=O)([O-])OP(=O)([O-])OP(=O)([O-])[O-])[C@@H](O)[C@H]1O
- arginine (MNXM739526; chebi:29016), C6H14N4O2, charge 0, SMILES N=C(N)NCCCC(N)C(=O)O
- ADP (MNXM40333; chebi:456216), C10H12N5O10P2, charge -3, SMILES NC1=NC=NC2=C1N=CN2[C@@H]1O[C@H](COP(=O)([O-])OP(=O)([O-])[O-])[C@@H](O)[C@H]1O

The same reaction in each source database:
- ModelSEED rxn34136 (JM_Cre_657): ATP [inside] + Amino acid(Arg-) [inside] = ADP [inside] + Amino acid(Arg-) [outside]
